EC 3.4.23.49: omptin (BRENDA) (part 4 of 4)
Reaction: Has a virtual requirement for Arg in the P1 position and a slightly less stringent preference for this residue in the P1' position, which can also contain Lys, Gly or Val.

Subunits:
- OmpT possesses a beta-barrel fold with 10 antiparallel beta-strands connected by 4 short periplasmic turns and 5 extracellular loops in the outer membrane; Escherichia coli [Kukkonen 2004]
- conformational flexibility of the outer membrane embedded enzyme, molecular dynamic simulation, overview; Escherichia coli [Baaden 2004]
- enzyme secondary structure analysis; Escherichia coli [Brandenburg 2005]
- x * 32900, about, mature enzyme, sequence calculation; Citrobacter rodentium [Brannon 2015a]
- x * 35567, calculation from nucleotide sequence; Escherichia coli [Grodberg 1988]
- x * 36000, SDS-PAGE; Escherichia coli [Sugimura 1988]
- x * 38000, SDS-PAGE; Phanerodontia chrysosporium [da Silva 2017]
- trimer; Vibrio cholerae serotype O1 [Duret 2010]

Molecular weight:
- 180000 Da (E. coli, gel filtration in presence of Triton X-100); Escherichia coli [Sugimura 1988]
- 180000 Da (macromolecular complex); Escherichia coli [Dekker 2001]
- 29000 Da (SDS-PAGE); Escherichia coli [Dekker 2001, Kramer 2000]
- 33480 Da (ESI-MS,positive-ion-mode electrospray ionization mass spectrometry); Escherichia coli [Kramer 2000]
- 33500 Da; Escherichia coli [Kramer 2001]
- 33500 Da (calculated from amino acid sequence); Escherichia coli [Kramer 2000]
- 35540 Da (mass spectrometry); Escherichia coli [Li 2007]
- 35567 Da (x * 35567, calculation from nucleotide sequence); Escherichia coli [Grodberg 1988]
- 36000 Da (x * 36000, SDS-PAGE); Escherichia coli [Sugimura 1988]

pH optimum:
- proteolytic cleavage observed only under neutral conditions; Escherichia coli [Zhao 1993]
- 4.5; Phanerodontia chrysosporium [da Silva 2017]
- 5 (plasminogen); Escherichia coli [Mangel 1994]
- 6; Escherichia coli [Sugimura 1988]
- 6.1 (activity assay at); Escherichia coli [Hwang 2007]
- 6.5; Escherichia coli [Kramer 2000]
- 7; Citrobacter rodentium [Brannon 2015a]
- 7 (assay at); Escherichia coli DH5[alpha] [Zanfardino 2010]
- 7.2 (assay at); Escherichia coli K-12 [McCarter 2004]
- 7.4 (assay at); Escherichia coli, Salmonella enterica, Citrobacter rodentium [Yun 2009, Brannon 2015b]

pH range:
- 4-6 (4: 95% of maximal activity, 6.0: 25% of maximal activity); Escherichia coli [Mangel 1994]
- 5-8; Escherichia coli [Kramer 2000]
- 5.5 (46% of maximum activity); Phanerodontia chrysosporium [da Silva 2017]
- 6-8 (CroP exhibits robust activity over a pH range of 6.0 to 8.0, with optimal activity at pH 7.0); Citrobacter rodentium [Brannon 2015a]

Temperature optimum:
- 22 °C (assay at room temperature); Escherichia coli, Citrobacter rodentium [Varadarajan 2005, Brannon 2015a, Brannon 2015b]
- 25 °C (activity assay of OmpT protein at); Escherichia coli [Ono 2007]
- 25 °C (assay at); Escherichia coli [Okuno 2004]
- 37 °C (activity assay at); Escherichia coli [Hwang 2007]
- 37 °C (assay at); Escherichia coli K-12, Escherichia coli, Salmonella enterica, Escherichia coli DH5[alpha], Citrobacter rodentium ICC168 [McCarter 2004, Yun 2009, Zanfardino 2010, Le Sage 2009]
- 45 °C; Escherichia coli [Mangel 1994]
- 50 °C; Phanerodontia chrysosporium [da Silva 2017]

Temperature range:
- 37-45 °C (37°C: 40% of maximal activity, 45°C: maximal activity); Escherichia coli [Mangel 1994]
- 65 °C (50% of maximum activity); Phanerodontia chrysosporium [da Silva 2017]
- 70 °C (40% of maximum activity); Phanerodontia chrysosporium [da Silva 2017]

pH stability:
- 3-8; Phanerodontia chrysosporium [da Silva 2017]

Thermal stability:
- 55 °C (stable for 1 h); Phanerodontia chrysosporium [da Silva 2017]

Organic solvents:
- urea (ompT is associated in inclusion bodies and active in the presence of high concentrations); Escherichia coli [Okuno 2002a]

Crystal structure:
- comparison of the structure of Pla and the modeled structure of protease Epo of the plant pathogenic Erwinia pyrifoliae; Erwinia pyrifoliae [Haiko 2011]
- hanging drop vapour diffusion method, space group P3(2)21, unit cell parameters a : B : 98.39 A, c : 165.70 A; Escherichia coli [Vandeputte-Rutten 2001]
- PDB 1I78 crystal structure analysis with reversal of mutations A99S, K261G, and G217K required for crystallization; Escherichia coli [Baaden 2004]
- structure analysis; Escherichia coli [Kukkonen 2004]

Cloning:
- expressed in Escherichia coli; Escherichia coli [Chaparro-Riggers 2006]
- expressed in Escherichia coli BL21, mutation in OmpT protein characterized in BL21 producing fusion protein GST-Sup35NM; Escherichia coli [Ono 2007]
- expressed in Escherichia coli XL1-Blue, additional strains and plasmids listed, construction of phage libraries and substrate phage described; Escherichia coli [Hwang 2007]
- expression in Escherichia coli; Erwinia pyrifoliae, Escherichia coli, Salmonella enterica, Yersinia pestis [Haiko 2011, Jaervinen 2013]
- expression of wild-type and mutant enzymes; Escherichia coli [Varadarajan 2005]
- gene croP, recombinant expression of wild-type enzyme in DELTAcroP-deletion mutant strain of Citrobacter rodentium; Citrobacter rodentium [Brannon 2015a]
- gene ompT is located on the chromosome and a cryptic prophage, gene ompP is 95 kb F-plasmid-encoded, phylogenetic tree of the omptin family; Escherichia coli [Kukkonen 2004]
- gene ompT, phage display metod used for substrate specificity analysis, expression in Escherichia coli AN1 cells; Escherichia coli K-12 [McCarter 2004]
- gene pgtE, DNA and amino acid sequence determination and analysis; Salmonella enterica subsp. enterica serovar Typhi [Samykannu 2018]
- gene pla is 9.5 kb plasmid pPCP1 encoded, phylogenetic tree of the omptin family; Yersinia pestis [Kukkonen 2004]
- inserted into pET-32a, expressed in Escherichia coli; Escherichia coli [Li 2007]
- inserted into pTrc99A, expressed in Escherichia coli, additional strains and plasmids of the study listed; Escherichia coli [Masi 2007]
- overexpressed without its signal sequence in Escherichia coli K-12 strain DH5alpha using a T7 system; Escherichia coli [Vandeputte-Rutten 2001, Kramer 2000]
- overexpression of wild-type and mutant enzymes strain W3110 M25; Escherichia coli [Okuno 2004]
- recombinant expression of OmpT in inclusion bodies; Escherichia coli [Brandenburg 2005]
- recombinant expression of the chimeric C-terminally His-tagged and mCherry fluorescence-tagged surface anchor Lpp-OmpT (LOT) in Escherichia coli strain BL21(DE3); Escherichia coli [Hui 2019]
- recombinant expression of wild-type pgtE in Escherichia coli strain 83972 DELTAompT, which is deleted for the endogenous omptin gene ompT and lacks ompP. Escherichia coli strain 83972 DELTAompT expressing PgtE cleaves B in a time-dependent fashion generating four immunoreactive fragments; Salmonella enterica subsp. enterica serovar Typhimurium [Riva 2015]
- the gene pgtE is encoded on the chromosome, phylogenetic tree of the omptin family; Salmonella enterica [Kukkonen 2004]
- the gene plaA is 36 kb plasmid pEP36 encoded, phylogenetic tree of the omptin family; Erwinia pyrifoliae [Kukkonen 2004]
- the gene sopA is 210 kb virulence plasmid pWR100-encoded, phylogenetic tree of the omptin family; Shigella flexneri [Kukkonen 2004]

Purification:
- recombinant enzyme from Escherichia coli AN1 cells; Escherichia coli K-12 [McCarter 2004]
- recombinant protein, gel filtration and SDS-PAGE; Escherichia coli [Ono 2007, Masi 2007, Hwang 2007, Li 2007]
- recombinant wild-type and mutant enzymes; Escherichia coli [Varadarajan 2005]
- recombinant wild-type enzyme CroP from DELTAcroP-deletion mutant strain of Citrobacter rodentium crude extract by detergent solubilization, ultracentrifugation, anion exchange chromatography, and dialysis; Citrobacter rodentium [Brannon 2015a]

Application:
- biotechnology (OmpT protease could be a possible factor responsible for reducing the expression of GFP at 37°C for wildtype GFP clone in K12 hosts like DH5alpha, JM109, LE 392); Escherichia coli [Salunkhe 2010]
- biotechnology (engineering of enzyme variants with targeted, high substrate specificity); Escherichia coli [Varadarajan 2005]
- biotechnology (utilization of outer-membrane endoprotease OmpT variants as processing enzymes for production of peptides from designer fusion proteins, e.g. useful in motilin production, overview); Escherichia coli [Okuno 2004]
- food industry (the peptidase shows maximal milk clotting activity at 60-65 °C and maintenance of enzymatic activity above 80% in the presence of 20 mM CaCl2); Phanerodontia chrysosporium [da Silva 2017]
- medicine (the different contributions of EHEC and EPEC strains OmpT to the degradation and inactivation of antimicrobial peptide LL-37 may be due to their adaptation to their respective niches within the host, the colon and small intestine, respectively, where the environmental cues and abundance of antimicrobial peptides are different); Escherichia coli [Thomassin 2012]
- medicine (the enzyme is a target for vaccine development. B-cell epitope mapping with human sera, three-dimensional modeling, omptins allergenicity and antigenicity prediction, overview); Escherichia coli, Salmonella enterica subsp. enterica serovar Typhimurium [Feodorova 2019]
- medicine (use in therapeutic peptide production, efficient cleavage of substrates with basic amino acids at the P4 and P6 positions, able to cleave efficiently a fusion protein carrying human glucagon-like peptide I, releases mature protein from an Escherichia coli expressed fusion protein carrying human atrial natriuretic peptide, a drug for acute congestive heart failure); Escherichia coli [Okuno 2002b]
- pharmacology (studies on treatment of infection by antibiotic-resistant bacteria); Escherichia coli [Li 2007]

Names used:
- the enzyme belongs to the omptin family of enterobacterial surface proteases/adhesins; Yersinia pestis, Salmonella enterica, Shigella flexneri, Erwinia pyrifoliae [Kukkonen 2004]
- the enzymes belong to the omptin family of enterobacterial surface proteases/adhesins; Escherichia coli [Kukkonen 2004]
- bacterial outer-membrane protease; Escherichia coli [Wood 2017]
- Citrobacter rodentium outer-membrane protease; Citrobacter rodentium ICC168 [Le Sage 2009]
- CroP; Citrobacter rodentium [Brannon 2015a, Brannon 2015b]
- E. coli protease VII; Escherichia coli [Sugimura 1988]
- endoprotease; Escherichia coli [Okuno 2004]
- OmpP; Escherichia coli [Kukkonen 2004, Jaervinen 2013, Feodorova 2019]
- OmpP protease (F episome-encoded outer membrane protease, 71% amino acid sequence identity with OmpT protease); Escherichia coli [Hwang 2007]
- ompT; Escherichia coli, Escherichia coli K-12, Vibrio cholerae serotype O1, Salmonella enterica, Escherichia coli DH5[alpha], Citrobacter rodentium [Dekker 2001, Goldberg 1997, Okuno 2002a, Okuno 2002b, Vandeputte-Rutten 2001, Kramer 2000, Kramer 2001, Okuno 2004, Baaden 2004, Brandenburg 2005, Kukkonen 2004, McCarter 2004, Varadarajan 2005, Duret 2010, Yun 2009, Zanfardino 2010, Salunkhe 2010, Jaervinen 2013, Wood 2017, Hui 2019, Brannon 2015a, Brannon 2015b, Feodorova 2019]
- OmpT protease; Escherichia coli [Chaparro-Riggers 2006, Masi 2007, Hwang 2007, Li 2007]
- OmpT protein; Escherichia coli [Neri 2008, Ono 2007]
- omptin protease; Escherichia coli DH5[alpha], Escherichia coli, Citrobacter rodentium [Zanfardino 2010, Brannon 2015b]
- outer membrane protease; Escherichia coli, Salmonella enterica subsp. enterica serovar Typhimurium, Citrobacter rodentium, Salmonella enterica subsp. enterica serovar Typhi [Hui 2019, Riva 2015, Brannon 2015a, Samykannu 2018]
- outer-membrane protease; Escherichia coli [Wood 2017]
- outer-membrane protease T; Escherichia coli [Neri 2008, Ono 2007]
- PgtE; Salmonella enterica, Salmonella enterica subsp. enterica serovar Typhimurium, Salmonella enterica subsp. enterica serovar Typhi [Kukkonen 2004, Jaervinen 2013, Riva 2015, Samykannu 2018, Korhonen 2015, Feodorova 2019]
- plaA; Erwinia pyrifoliae [Kukkonen 2004]
- protease 7 (UniProt); Escherichia coli [Brannon 2015b, Feodorova 2019]
- SopA; Shigella flexneri [Kukkonen 2004]

References:
[Sugimura 1988] Sugimura, K.; Nishihara, T. Purification, characterization, and primary structure of Escherichia coli protease VII with specificity for paired basic residues: identity of protease VII and OmpT (1988), J. Bacteriol., 170, 5625-5632.
[Grodberg 1988] Grodberg, J.; Lundrigan, M.D.; Toledo, D.L.; Mangel, W.F.; Dunn, J.J. Complete nucleotide sequence and deduced amino acid sequence of the ompT gene of Escherichia coli K-12 (1988), Nucleic Acids Res., 16, 1209.
[Mangel 1994] Mangel, W.F.; Toledo, D.L.; Brown, M.T.; Worzalla, K.; Lee, M.; Dunn, J.J. Omptin: an Escherichia coli outer membrane proteinase that activates plasminogen (1994), Methods Enzymol., 244, 384-399.
[Zhao 1993] Zhao, G.P.; Somerville, R.L. An amino acid switch (Gly281-->Arg) within the hinge region of the tryptophan synthase beta subunit creates a novel cleavage site for the OmpT protease and selectively diminishes affinity toward a specific monoclonal antibody (1993), J. Biol. Chem., 268, 14912-14920.
[Dekker 2001] Dekker, N.; Cox, R.C.; Kramer, R.A.; Egmond, M.R. Substrate specificity of the integral membrane protease ompT determined by spatially addressed peptide libraries (2001), Biochemistry, 40, 1694-1701.
[Goldberg 1997] Goldberg, M.D.; Canvin, J.R.; Freestone, P.; Andersen, C.; Laoudj, D.; Williams, P.H.; Holland, I.B.; Norris, V. Artifactual cleavage of E. coli H-NS by OmpT (1997), Biochimie, 79, 315-322.
[Okuno 2002a] Okuno, K.; Yabuta, M.; Kawanishi, K.; Ohsuye, K.; Ooi, T.; Kinoshita, S. Substrate specificity at the P1' site of Escherichia coli OmpT under denaturing conditions (2002), Biosci. Biotechnol. Biochem., 66, 127-134.
[Okuno 2002b] Okuno, K.; Yabuta, M.; Ohsuye, K.; Ooi, T.; Kinoshita, S. An analysis of target preferences of Escherichia coli outer-membrane endoprotease OmpT for use in therapeutic peptide production: efficient cleavage of substrates with basic amino acids at the P4 and P6 positions (2002), Biotechnol. Appl. Biochem., 36, 77-84.
[Vandeputte-Rutten 2001] Vandeputte-Rutten, L.; Kramer, R.A.; Kroon, J.; Dekker, N.; Egmond, M.R.; Gros, P. Crystal structure of the outer membrane protease OmpT from Escherichia coli suggests a novel catalytic site (2001), EMBO J., 20, 5033-5039.
[Kramer 2000] Kramer, R.A.; Zandwijken, D.; Egmond, M.R.; Dekker, N. In vitro folding, purification and characterization of Escherichia coli outer membrane protease OmpT (2000), Eur. J. Biochem., 267, 885-893.
[Kramer 2001] Kramer, R.A.; Vandeputte-Rutten, L.; de Roon, G.J.; Gros, P.; Dekker, N.; Egmond, M.R. Identification of essential acidic residues of outer membrane protease OmpT supports a novel active site (2001), FEBS Lett., 505, 426-430.
[Okuno 2004] Okuno, K.; Yabuta, M.; Ooi, T.; Kinoshita, S. Utilization of Escherichia coli outer-membrane endoprotease OmpT variants as processing enzymes for production of peptides from designer fusion proteins (2004), Appl. Environ. Microbiol., 70, 76-86.
[Baaden 2004] Baaden, M.; Sansom, M.S. OmpT: molecular dynamics simulations of an outer membrane enzyme (2004), Biophys. J., 87, 2942-2953.
[Brandenburg 2005] Brandenburg, K.; Garidel, P.; Schromm, A.B.; Andra, J.; Kramer, A.; Egmond, M.; Wiese, A. Investigation into the interaction of the bacterial protease OmpT with outer membrane lipids and biological activity of OmpT:lipopolysaccharide complexes (2005), Eur. Biophys. J., 34, 28-41.
[Kukkonen 2004] Kukkonen, M.; Korhonen, T.K. The omptin family of enterobacterial surface proteases/adhesins: from housekeeping in Escherichia coli to systemic spread of Yersinia pestis (2004), Int. J. Med. Microbiol., 294, 7-14.
[McCarter 2004] McCarter, J.D.; Stephens, D.; Shoemaker, K.; Rosenberg, S.; Kirsch, J.F.; Georgiou, G. Substrate specificity of the Escherichia coli outer membrane protease OmpT (2004), J. Bacteriol., 186, 5919-5925.
[Varadarajan 2005] Varadarajan, N.; Gam, J.; Olsen, M.J.; Georgiou, G.; Iverson, B.L. Engineering of protease variants exhibiting high catalytic activity and exquisite substrate selectivity (2005), Proc. Natl. Acad. Sci. USA, 102, 6855-6860.
[Neri 2008] Neri, M.; Baaden, M.; Carnevale, V.; Anselmi, C.; Maritan, A.; Carloni, P. Microseconds dynamics simulations of the outer-membrane protease T (2008), Biophys. J., 94, 71-78.
[Ono 2007] Ono, B.; Kimiduka, H.; Kubota, M.; Okuno, K.; Yabuta, M. Role of the ompT mutation in stimulated decrease in colony-forming ability due to intracellular protein aggregate formation in Escherichia coli strain BL21 (2007), Biosci. Biotechnol. Biochem., 71, 504-512.
[Chaparro-Riggers 2006] Chaparro-Riggers, J.F.; Breves, R.; Maurer, K.H.; Bornscheuer, U. Modulation of infectivity in phage display as a tool to determine the substrate specificity of proteases (2006), Chembiochem, 7, 965-970.
[Masi 2007] Masi, M.; Vuong, P.; Humbard, M.; Malone, K.; Misra, R. Initial steps of colicin E1 import across the outer membrane of Escherichia coli (2007), J. Bacteriol., 189, 2667-2676.
[Hwang 2007] Hwang, B.Y.; Varadarajan, N.; Li, H.; Rodriguez, S.; Iverson, B.L.; Georgiou, G. Substrate specificity of the Escherichia coli outer membrane protease OmpP (2007), J. Bacteriol., 189, 522-530.
[Li 2007] Li, H.; Lin, X.M.; Wang, S.Y.; Peng, X.X. Identification and antibody-therapeutic targeting of chloramphenicol-resistant outer membrane proteins in Escherichia coli (2007), J. Proteome Res., 6, 3628-3636.
[Duret 2010] Duret, G.; Delcour, A.H. Size and dynamics of the Vibrio cholerae porins OmpU and OmpT probed by polymer exclusion (2010), Biophys. J., 98, 1820-1829.
[Yun 2009] Yun, T.; Cott, J.; Tapping, R.; Slauch, J.; Morrissey, J. Proteolytic inactivation of tissue factor pathway inhibitor by bacterial omptins (2009), Blood, 113, 1139-1148.
[Zanfardino 2010] Zanfardino, A.; Pizzo, E.; Di Maro, A.; Varcamonti, M.; DAlessio, G. The bactericidal action on Escherichia coli of ZF-RNase-3 is triggered by the suicidal action of the bacterium OmpT protease (2010), FEBS J., 277, 1921-1928.
[Salunkhe 2010] Salunkhe, S.S.; Raiker, V.A.; Rewanwar, S.; Kotwal, P.; Kumar, A.; Padmanabhan, S. Enhanced fluorescent properties of an OmpT site deleted mutant of green fluorescent protein (2010), Microb. Cell Fact., 9, 26.
[Le Sage 2009] Le Sage, V.; Zhu, L.; Lepage, C.; Portt, A.; Viau, C.; Daigle, F.; Gruenheid, S.; Le Moual, H. An outer membrane protease of the omptin family prevents activation of the Citrobacter rodentium PhoPQ two-component system by antimicrobial peptides (2009), Mol. Microbiol., 74, 98-111.
[Haiko 2011] Haiko, J.; Laakkonen, L.; Westerlund-Wikstroem, B.; Korhonen, T.K. Molecular adaptation of a plant-bacterium outer membrane protease towards plague virulence factor Pla (2011), BMC Evol. Biol., 11, 43.
[Thomassin 2012] Thomassin, J.L.; Brannon, J.R.; Gibbs, B.F.; Gruenheid, S.; Le Moual, H. OmpT outer membrane proteases of enterohemorrhagic and enteropathogenic Escherichia coli contribute differently to the degradation of Human LL-37 (2012), Infect. Immun., 80, 483-492.
[Jaervinen 2013] Jaervinen, H.M.; Laakkonen, L.; Haiko, J.; Johansson, T.; Juuti, K.; Suomalainen, M.; Buchrieser, C.; Kalkkinen, N.; Korhonen, T.K. Human single-chain urokinase is activated by the omptins PgtE of Salmonella enterica and Pla of Yersinia pestis despite mutations of active site residues (2013), Mol. Microbiol., 89, 507-517.
[da Silva 2017] da Silva, R.R.; de Oliveira, L.C.; Juliano, M.A.; Juliano, L.; de Oliveira, A.H.; Rosa, J.C.; Cabral, H. Biochemical and milk-clotting properties and mapping of catalytic subsites of an extracellular aspartic peptidase from basidiomycete fungus Phanerochaete chrysosporium (2017), Food Chem., 225, 45-54 .
[Wood 2017] Wood, S.E.; Sinsinbar, G.; Gudlur, S.; Nallani, M.; Huang, C.F.; Liedberg, B.; Mrksich, M. A bottom-up proteomic approach to identify substrate specificity of outer-membrane protease OmpT (2017), Angew. Chem. Int. Ed. Engl., 56, 16531-16535 .
[Hui 2019] Hui, C.Y.; Guo, Y.; Liu, L.; Zheng, H.Q.; Wu, H.M.; Zhang, L.Z.; Zhang, W. Development of a novel bacterial surface display system using truncated OmpT as an anchoring motif (2019), Biotechnol. Lett., 41, 763-777 .
[Riva 2015] Riva, R.; Korhonen, T.K.; Meri, S. The outer membrane protease PgtE of Salmonella enterica interferes with the alternative complement pathway by cleaving factors B and H (2015), Front. Microbiol., 6, 63 .
[Brannon 2015a] Brannon, J.R.; Burk, D.L.; Leclerc, J.M.; Thomassin, J.L.; Portt, A.; Berghuis, A.M.; Gruenheid, S.; Le Moual, H. Inhibition of outer membrane proteases of the omptin family by aprotinin (2015), Infect. Immun., 83, 2300-2311 .
[Samykannu 2018] Samykannu, G.; Vijayababu, P.; Natarajan, J. Substrate specificities in Salmonella typhi outer membrane protease (PgtE) from omptin family - an in silico proteomic approach (2018), Inform. Med. Unlocked, 12, 6-13 .
[Brannon 2015b] Brannon, J.R.; Thomassin, J.L.; Gruenheid, S.; Le Moual, H. Antimicrobial peptide conformation as a structural determinant of omptin protease specificity (2015), J. Bacteriol., 197, 3583-3591 .
[Korhonen 2015] Korhonen, T.K. Fibrinolytic and procoagulant activities of Yersinia pestis and Salmonella enterica (2015), J. Thromb. Haemost., 13 Suppl 1, S115-S120 .
[Feodorova 2019] Feodorova, V.A.; Lyapina, A.M.; Zaitsev, S.S.; Khizhnyakova, M.A.; Sayapina, L.V.; Ulianova, O.V.; Ulyanov, S.S.; Motin, V.L. New promising targets for synthetic omptin-based peptide vaccine against Gram-negative pathogens (2019), Vaccines (Basel), 7, 36 .